Schematic of the miR-206 regulatory mechanism during adipogenesis
miR-206-3p Inhibits 3T3-L1 Cell Adipogenesis via the c-Met/PI3K/Akt Pathway. Renqiao Tang, et al. Int J Mol Sci. 2017 Jul;18(7):1510. PMC5536000, F5

A schematic of the miR-206 regulatory mechanism during adipogenesis. The red frame is the results of our study and their position in the regulation of adipogenesis.

Candidate Homo sapiens genes, from OCR of the figure and alias matching: CTNNB1, FABP4, LPL, EIF4E
